Pathway figure: Schematic of signaling pathways involved in cocaine-mediated induction of microglia TLR2 expression and activation
Paper: Cocaine-mediated induction of microglial activation involves the ER stress-TLR2 axis. Ke Liao, et al. J Neuroinflammation. 2016;13:33. PMC4748483, F8

Caption: Schematic of signaling pathways involved in cocaine-mediated induction of microglia TLR2 expression and activation. Cocaine induces NAPDH oxidase-mediated accumulation of ROS with downstream activation of the ER-stress PERK/eIF2α/ATF4 pathways which, in turn, leads to ATF4 translocation, with the subsequent induction of TLR2. Additionally, cocaine also activates the phosphorylation-dependent signaling of the TLR2 pathway leading ultimately to microglial activation
